FLT4-VEGFC complex
Homo sapiens, CORUM

The lymphangiogenic ligand VEGFC binds to KDR (VEGFR2) and FLT4 (VEGFR3), respectively (PMID: 9751730). In human lymphatic endothelial cells binding of VEGFC to VEGFR-3 (FLT4) promotes cell proliferation and migration and plays a critical role in lymphatic sprout formation (PMID: 11532940).

Synonyms: VEGFC-VEGFR3 complex
Functions: angiogenesis; lymphangiogenesis; cell surface receptor protein tyrosine kinase signaling pathway; regulation of cell migration; vascular endothelial growth factor signaling pathway; vascular endothelial growth factor receptor signaling pathway
Drugs: The tyrosine kinase inhibitor axitinib is a selective inhibitor of VEGFR-1 (FLT1), -2 (KDR) and -3 (FLT4). Binding of axitinib to the kinase domain of VEGF receptors stabilizes an inactive conformation of the kinase, thus inhibiting signal transduction by VEGF (PMID: 19876699). Pazopanib (GW786034), is a multitargeted tyrosine kinase inhibitor targeting VEGFR-1, -2, and -3, PDGFR-A, -B, and c-Kit. Pazopanib binds to the ATP pocket of the tyrosine kinase on the internal domain of the receptor, inhibiting activation and downstream VEGFR signaling (PMID: 23359171). Sunitinib (SU11248) is a multitargeted tyrosine kinase inhibitor of VEGFR-1, -2, -3, PDGFRs, KIT, FLT3, RET and CSF-1R. Sunitinib binds to the ATP pocket of the tyrosine kinase on the internal domain of the receptor, inhibiting activation and downstream VEGFR signaling (PMID: 23359171). Nintedanib (BIBF 1120) is a multitargeted tyrosine kinase inhibitor which simultaneously acts on three key receptor families involved in angiogenesis: VEGFR1-3, PDGFRA,-B and FGFR1-4. Nintedanib binds to the ATP pocket of the tyrosine kinase on the internal domain of the receptor, inhibiting activation and downstream VEGFR signaling (PMID: 18559524, 23359171).
Cell line: 9751730
Purification: anti bait coimmunoprecipitation
Reference: PMID 9751730

Subunits (2):
- FLT4 (fms related receptor tyrosine kinase 4): Vascular endothelial growth factor receptor 3
- VEGFC (vascular endothelial growth factor C): Vascular endothelial growth factor C
